# facilitated trehalose transporter
KEGG ortholog K14258
Symbol: TRET1

[Functional classification]
- KEGG Orthology (KO) > Brite Hierarchies > Protein families: signaling and cellular processes > Transporters
- Transporters > Major facilitator superfamily (MFS) > Sugar transporters > Sugar porter (SP) family

[Genes in model organisms]
- Drosophila melanogaster (fruit fly): CG1208, Tret1-1, Tret1-2

[Cross-references]
- GO: 0015574
- TC: 2.A.1.1

[References]
- Kanamori Y et al. The trehalose transporter 1 gene sequence is conserved in insects and encodes proteins with different kinetic properties involved in trehalose import into peripheral tissues. Insect Biochem Mol Biol 40:30-7 (2010) doi:10.1016/j.ibmb.2009.12.006
